Causal activity model. Organism: Danio rerio.

1. activity of cyld [PMID 33982884]
   is causally upstream of or within regulation of embryonic development [PMID 33982884]

Gene products: cyld

Model: Regulation of embryonic development enabled by cylda Drer